C5a-C6a:N1a+*-*+O6a:C5a+O5a-C5a+O6a
KEGG reaction class RC01232 (atom-type changes at the reaction centre, the different atoms and the matched atoms)

Substrate-product pairs:
  2-Oxoglutarate / 4-Oxoglutaramate

Reactions:
  2-Oxoglutarate + Ammonia <=> 4-Oxoglutaramate + H2O (R00270)
